Participants:
- L,L-cystathionine [L-cystathionine dizwitterion]: CHEBI:58161; formula C7H14N2O4S, charge 0; SMILES [NH3+][C@@H](CCSC[C@H]([NH3+])C(=O)[O-])C(=O)[O-]
- 2-aminobut-2-enoate [2-aminobut-2-enoic acid zwitterion]: CHEBI:48306; formula C4H7NO2, charge 0; SMILES CC=C([NH3+])C(=O)[O-]
- L-cysteine [L-cysteine zwitterion]: CHEBI:35235; formula C3H7NO2S, charge 0; SMILES [NH3+][C@@H](CS)C(=O)[O-]
Reaction SMILES (left to right): [NH3+][C@@H](CCSC[C@H]([NH3+])C(=O)[O-])C(=O)[O-]>>[H]C(C)=C([NH3+])C(=O)[O-].[NH3+][C@@H](CS)C(=O)[O-]
Status: approved, chemically balanced.

Literature: PMID:10212249, PMID:17056751, PMID:19955263, PMID:19019829

These participants make up RHEA:24910: L,L-cystathionine = 2-aminobut-2-enoate + L-cysteine
Cross-references: MetaCyc RXN-14301; KEGG R08632
Comment: RHEA:24910 part of RHEA:14005
